MNXR94776: 2-acyl-glycerophospho-glycerol acyltransferase (n-C18:0)

Reaction: diphosphate (MNXM11) + AMP (MNXM728294) + distearoyl phosphatidylglycerol (MNXM737492) = octadecanoate (MNXM236) + ATP (MNXM3) + 2-Acyl-sn-glycero-3-phosphoglycerol (n-C18:0) (MNXM729358)
Not balanced or not checked.

The same reaction in each source database:
- BiGG 2AGPGAT180 (2-acyl-glycerophospho-glycerol acyltransferase (n-C18:0)): AMP C10H12N5O7P + Phosphatidylglycerol (dioctadecanoyl, n-C18:0) + Diphosphate = 2-Acyl-sn-glycero-3-phosphoglycerol (n-C18:0) + ATP C10H12N5O13P3 + Octadecanoate (n-C18:0)
